EC 1.2.99.7: aldehyde dehydrogenase (FAD-independent)

Other names: aldehyde oxidase; aldehyde oxidoreductase; AORDd
Class: Oxidoreductases (EC 1.-.-.-) > Acting on the aldehyde or oxo group of donors (EC 1.2.-.-) > With other acceptors (EC 1.2.99.-)
Reaction catalysed:
- an aldehyde + A + H2O = a carboxylate + AH2 + H(+)
Rhea reactions: an aldehyde + A + H2O = a carboxylate + AH2 + H(+) (RHEA:56856)
Cofactors recorded on its proteins: Mo-molybdopterin cytosine dinucleotide (1), [2Fe-2S] cluster (1)

Swiss-Prot proteins (1 in 1 organisms):
- Megalodesulfovibrio gigas (Desulfovibrio gigas): mop (Q46509)
